Text mining of the figure suggests these Homo sapiens genes: HIF1A, IL10, IL1B

Caption: Key metabolic pathways of M1 and M2 Macrophages. M1 macrophages can first be activated by an increase in levels of LPS and IFN-γ, increase in glycolysis, and increase in fatty acid synthesis. Due to the increase in glycolysis, the enzymes PKME and UPFK2 are upregulated, making more pyruvate and increasing the glycolytic metabolism. This increase leads to an increase in PPP, creating more NADPH for ROS and NO production. The increase in pyruvate allows more acetyl CoA to enter the TCA cycle, increasing the levels of citrate and succinate. Higher citrate levels are then used in FAS. Succinate accumulation then regulates HIF1α leading to further release of IL-1ß and ROS production. Meanwhile, arginine is converted into NO and citrulline via enhanced iNOS activity, further depleting the cell’s arginine levels. M2 macrophages are activated by increased IL-4 and IL-10 levels, increased OXPHOS, and increased fatty acid oxidation. Lipoproteins go through the fatty acid oxidation process and are converted into acetyl-CoA. FAO inhibition can occur by a CPT-1 inhibitor, etomoxir. When acetyl-CoA goes through the TCA cycle, ATP, NADH, and FADH2 are made. The electron carriers NADH and FADH2 are used in OXPHOS. M2 macrophages also cause tryptophan depletion by converting tryptophan into KYN via IDO and TDO enzymes. Arginine is also converted into urea and ornithine by enhanced ARG1 activity. Ornithine then converts into polyamines using the ODC enzyme. HIF1α, hypoxia-inducible factor 1α; LPS, Lipopolysaccharide; IFN-γ, interferon-γ; OXPHOS, oxidative phosphorylation; PPP, pentose phosphate pathway; PKM2, pyruvate kinase; UPFK2, ubiquitous 6-phosphofructo-2-kinase; TCA, tricyclic cycle; ROS, reactive oxygen species; NO, nitric oxide; α-KG, alpha-ketoglutarate; iNOS, inducible nitric oxide synthase; ARG1, arginase-1; ODC, ornithine decarboxylase; IDO, indoleamine 2,3-dioxygenase; TDO, tryptophan 2,3-dioxygenase; KYN, kynurenine.
Paper: The Role of Metabolic Plasticity of Tumor-Associated Macrophages in Shaping the Tumor Microenvironment Immunity. Md Nabiul Hasan, et al. Cancers (Basel). 2022 Jul;14(14):3331. PMC9316955, F2
Pathway figure: Metabolic Plasticity of Tumor-Associated Macrophages in Shaping the Tumor Microenvironment Immunity
